Reaction: Taxa-4(20),11(12)-dien-5alpha,13alpha-diol <-> 10-Deacetyl-2-debenzoylbaccatin III (SABIO-RK)
Pathways: Biosynthesis of secondary metabolites; Diterpenoid biosynthesis; Metabolic pathways
KEGG Reaction: R06318